Reaction: trithionate thiosulfohydrolase
KEGG reaction R01930

[Equation]
Trithionate + H2O <=> Thiosulfate + Sulfate

[Compounds]
- H2O (C00001, H2O)
- Sulfate (C00059, H2SO4)
- Thiosulfate (C00320, HS2O3)
- Trithionate (C01861, S3O6)

[Substrate-product pairs]
- Thiosulfate / Trithionate (RC00625)

[Pathways]
- Sulfur metabolism (map00920)
- Metabolic pathways (map01100)
- Microbial metabolism in diverse environments (map01120)

[Enzymes]
- trithionate hydrolase (EC 3.12.1.1)

[Cross-references]
- RHEA: 21887
